Nomega-(ADP-D-ribosyl)-L-arginine ADP-ribosylhydrolase
KEGG reaction R01886

Equation
N(omega)-(ADP-D-ribosyl)-L-arginine + H2O <=> L-Arginine + ADP-ribose

Compounds
- H2O (C00001, H2O)
- L-Arginine (C00062, C6H14N4O2)
- ADP-ribose (C00301, C15H23N5O14P2)
- N(omega)-(ADP-D-ribosyl)-L-arginine (C01201, C21H35N9O15P2)

Substrate-product pairs
- L-Arginine / N(omega)-(ADP-D-ribosyl)-L-arginine (RC00178)
- ADP-ribose / N(omega)-(ADP-D-ribosyl)-L-arginine (RC00481)

Enzymes
- [protein ADP-ribosylarginine] hydrolase (EC 3.2.2.19)

Cross-references
- RHEA: 20787
